fatty acid biosynthesis initiation II

Organism: Mus musculus
Source: MouseCyc (gene list; steps from MetaCyc)

Reaction steps:
1. acetyl-CoA + a soluble [acyl-carrier protein] => coenzyme A + an acetyl-[acp] (EC 2.3.1.38; ACP-S-ACETYLTRANSFER-RXN)
2. an acetyl-[acp] + a malonyl-[acp] + H+ => a soluble [acyl-carrier protein] + an acetoacetyl-[acp] + CO2 (EC 2.3.1.41, 2.3.1.179; 3-OXOACYL-ACP-SYNTH-BASE-RXN)

Genes (2): Oxsm, Fasn

Identifier: PWY-5966
Pathway class: Fatty Acid Biosynthesis Initiation
Part of: superpathway of fatty acid biosynthesis initiation
Linked pathways: an acetoacetyl-[acp] -> fatty acid elongation -- saturated; fatty acid elongation -- saturated
Evidence in the reference record: experimental

Summary (from the reference record of this pathway):
General Background

Fatty acids are key building blocks for lipids and lipoproteins in Escherichia coli and Salmonella enterica subsp. enterica serovar Typhimurium. The overall mechanism of fatty acid biosynthesis is conserved in bacteria and eukaryotes and involves initiation and cyclic elongation stages. Intermediates of the E. coli pathway are used to form specific derivatives such as unsaturated fatty acids, the fatty acids of lipid A, and octanoyl-ACP. 

There are two basic types of fatty acid biosynthesis mechanisms. The type I system is found in mammals and lower eukaryotes. The mammalian system consists of a single gene product that contains all of the reaction centers required to produce a fatty acid, while the system of lower eukaryotes (such as yeast) consists of two genes, whose polypeptide products combine to form a multifunctional complex. Type II systems are found in bacteria, plants [PMID 15952903], parasites of the phylum Apicomplexa [PMID 17112527], and mitochondria [PMID 12882974, 12654921]. The reactions in these systems are catalyzed by a series of individual soluble proteins that are each encoded by a discrete gene, and the pathway intermediates are transferred between the enzymes as thioesters of ACP.

The best studied pathway is that of Escherichia coli K-12, from which all the enzymes have been purified and crystallized. In plants fatty acid synthesis occurs mainly in plastids of leaf mesophyll cells, seeds, and oil-accumulating fruits. Although most of the synthesis occurs in plastids, it has been shown that mitochondria are also capable of synthesizing fatty acids [PMID 14660674].

Fatty acid biosynthesis starts with an initiation sequence that produces acetoacetyl-ACP, an activated molecule that is used for subsequent elongation reactions, which ultimately produce the final fatty acid products. This pathway describes only the initiation sequence, subsequent elongation reactions are described in the pathways fatty acid elongation -- saturated and (5Z)-dodecenoate biosynthesis I.

About This Pathway

Escherichia coli K-12 has several different routes in which it can produce acetoacetyl-ACP, using different combinations of its three β-ketoacyl-ACP synthases (KAS). KASI, KASII and KASIII are encoded by fabB, fabF and fabH respectively. In general, the fabH-encoded enzyme is responsible for the initiation of fatty acid elongation, utilizing acyl-CoA primers, while the fabB/fabF products are responsible for the subsequent rounds of elongation, condensing malonyl-ACP with different length acyl-ACPs to extend the acyl chain by two carbons [PMID 15952903, 18384517].

In this theoretical pathway all three β-ketoacyl-ACP synthases participate. In the first reaction acetyl-CoA is transacylated to a holo-ACP by acetyl-CoA:ACP transacylase activity. This activity has been attributed to KASIII, although it is a minor activity of the enzyme (the trans-acylation specific activity is only about 200-fold less than the enzyme's condensation activity). It is possible that another acetyl transacylase exists in E. coli, although this has not been verified [PMID 3291856, 1551888].

The product of this reaction, acetyl-ACP, can be condensed with malonyl-ACP by either KASI or KASII to form acetoacetyl-ACP. While these reactions have been verified in vitro [PMID 6988423, 7002930], the importance of this route in vivo is not clear, since these enzymes are believed to be primarily responsible for elongation reactions [PMID 15952903].

Other mechanisms for fatty acid biosynthesis initiation in E. coli K-12 are described in fatty acid biosynthesis initiation (type II) and fatty acid biosynthesis initiation III.

Review: Cronan, J.E. and C.O. Rock (2008) "Biosynthesis of Membrane Lipids" EcoSal 3.6.4
